Pathway figure: Innate Immune Evasion Strategies of DNA and RNA viruses
Paper: Innate Immune Evasion Strategies of DNA and RNA viruses. Dia C. Beachboard, et al. Curr Opin Microbiol. ;32:113-119. PMC4983539, F3
Possible Homo sapiens genes, matched automatically to the figure's text: STAT2, IFNA1, STAT1, JAK2, TYK2, JAK3, IFNAR1, JAK1

Caption: Once induced, IFNs are secreted from the infected cell and signal in an autocrine and paracrine manner through the JAK/STAT pathway. This signaling leads to the activation of the ISGF3 complex, which consists of STAT1, STAT2, and IRF9, and translocates to the nucleus to induce ISGs with broad antiviral functions. Both STAT1 and STAT2 are inhibited by viruses, as shown here. Abbreviations: Dengue virus (DenV), hepatitis C virus (HCV), and interferon α receptor (IFNAR).
